A biochemical reaction

[Equation]
(S)-8-Oxocitronellyl enol <=> cis-trans-Nepetalactol

[Compounds]
* cis-trans-Nepetalactol (C09804, C10H16O2)
* (S)-8-Oxocitronellyl enol (C22225, C10H16O2)

[Pathways]
* Monoterpenoid biosynthesis (map00902)
* Metabolic pathways (map01100)
* Biosynthesis of secondary metabolites (map01110)

Name of this reaction: (S)-8-oxocitronellyl enol cyclase [(+)-cis,trans-nepetalactol-forming]
KEGG reaction R12520

[Enzymes]
* (+)-cis,trans-nepetalactol synthase (EC 5.5.1.34)

[Orthologs]
* (+)-cis,trans-nepetalactol synthase (NEPS2, K23862)
* nepetalactol dehydrogenase / (+)-cis,trans-nepetalactol synthase (NEPS1, K23990)

[Cross-references]
* RHEA: 61419
